Benzoate degradation via CoA ligation: steps and enzymes across species

Class: Xenobiotic degradation. Curated in 1 organisms.

Members:
- 2-halobenzoate 1,2-dioxygenase large subunit (EC 1.14.12.13), 1 protein: a 2-halobenzoate + NADH + O2 + H(+) = a halide anion + catechol + CO2 + NAD(+)
- 2-halobenzoate 1,2-dioxygenase small subunit (EC 1.14.12.13), 1 protein: a 2-halobenzoate + NADH + O2 + H(+) = a halide anion + catechol + CO2 + NAD(+)
- 2-halobenzoate 1,2-dioxygenase electron transfer component (EC 1.18.1.3), 1 protein: 2 reduced [2Fe-2S]-[ferredoxin] + NAD(+) + H(+) = 2 oxidized [2Fe-2S]-[ferredoxin] + NADH
